Mercaptopurine
Mus musculus, Comparative Toxicogenomics Database, MeSH D015122

Mercaptopurine results in increased expression of protein:
- Bax (PMID 9058596)

Mercaptopurine results in decreased expression of protein:
- Bcl2 (PMID 9058596)

Interactions in context:
- SLC22A8 protein results in increased transport of Mercaptopurine (PMID 15100168)

Effects on cell and tissue processes:
- linsidomine inhibits the reaction [Mercaptopurine results in increased apoptotic process], in Spleen, B-Lymphocytes (PMID 9058596)
- Mercaptopurine inhibits the reaction [Nitric Oxide results in decreased apoptotic process], in Spleen, B-Lymphocytes (PMID 9058596)
- Mercaptopurine results in increased apoptotic process, in Spleen, B-Lymphocytes (PMID 9058596)
- Mercaptopurine results in decreased cell population proliferation, in Spleen, B-Lymphocytes (PMID 9058596)
